MNXR171292: reaction in the MetaNetX namespace

Reaction: AH2 + 1'-hydroxytorulene = A + 1'-hydroxy-gamma-carotene
Not balanced or not checked.
Compounds:
- AH2 (MNXM1105763; chebi:17499), H4*, charge 0, SMILES [H][*]([H])([H])[H]
- 1'-hydroxytorulene (MNXM5398; chebi:80134), C40H56O, charge 0, SMILES CC1=C(/C=C/C(C)=C/C=C/C(C)=C/C=C/C=C(C)/C=C/C=C(C)/C=C/C=C(C)/C=C/CC(C)(C)O)C(C)(C)CCC1
- A (MNXM35; chebi:13193), H4*, charge 0, SMILES [H][*]([H])([H])[H]
- 1'-hydroxy-gamma-carotene (MNXM5397; chebi:80133), C40H58O, charge 0, SMILES CC1=C(/C=C/C(C)=C/C=C/C(C)=C/C=C/C=C(C)/C=C/C=C(C)/C=C/C=C(\C)CCCC(C)(C)O)C(C)(C)CCC1

The same reaction in each source database:
- Rhea 59332: 1'-hydroxy-gamma-carotene + A = 1'-hydroxytorulene + AH2
